Text mining of the figure suggests these Homo sapiens genes: IRS1, AKT2, KIF5B, LRP1, USP25

Caption: A model for how insulin-stimulated cleavage of TUG and subsequent trafficking of GSVs coordinately regulates multiple physiologic effects. Insulin signals through at least two pathways. Upstream components in the TC10α pathway remain incompletely understood and are shown in gray. Signaling through TC10α removes an inhibitory effect of PIST to trigger Usp25m-mediated TUG proteolysis. Cleavage releases GSVs from an anchoring site comprising Golgin-160 and ACBD3. Acetylation of TUG mediates its binding to this site and controls the size of a GSV pool and, thus, insulin sensitivity. After cleavage, the TUG N-terminal product (TUGUL) modifies the kinesin motor protein KIF5B and translocates with the GSV to the cell surface. The GSV cargos are inserted into the T-tubule membrane in muscle tissue and the plasma membrane in adipose tissue. The GSV cargos mediate glucose uptake (GLUT4), vasopressin inactivation (IRAP), and possibly effects on lipids (LRP1, sortilin).
Paper: GLUT4 Storage Vesicles: Specialized Organelles for Regulated Trafficking. Don T. Li, et al. Yale J Biol Med. 2019 Sep;92(3):453-470. PMC6747935, F2
Pathway figure: How insulin-stimulated cleavage of TUG and subsequent trafficking of GSVs coordinately regulates multiple physiologic effects
